UTP
Type: metabolite

Targets:
- P2Y11 receptor [P2RY11] (agonist, full agonist; pEC50 5.2; human; PMID 12761346)
- P2Y2 receptor [P2RY2] (agonist, full agonist, family selective; pEC50 8.1; human; PMID 8564228, 11754592)
- P2Y4 receptor [P2RY4] (agonist, full agonist; pEC50 6.3; human; PMID 10779375)
- P2Y4 receptor [P2ry4] (agonist, partial agonist; pEC50 5.6; rat; PMID 9647463)
- P2Y6 receptor [P2RY6] (agonist, partial agonist; pEC50 5.2; human; PMID 8670200)